MNXR119419: reaction in the MetaNetX namespace

Reaction: CO2 (MNXM13) + N,O-dimethylhydroxylamine (MNXM149119) + 3,4-dichloroaniline (MNXM4317) = linuron (MNXM60198) + H2O (WATER)
Mass and charge balanced.
EC numbers: 3.5.1.M19; 3.5.1.M20; 3.5.1.M21

The same reaction in each source database:
- MetaCyc RXN-15526: linuron + H2O => N,O-dimethylhydroxylamine + CO2 + 3,4-dichloroaniline
- ModelSEED rxn42147: H2O + Linuron = CO2 + 3,4-Dichloroaniline + N,O-dimethylhydroxylamine
